iEC042_1314: genome-scale metabolic model of Escherichia coli 042
A model in the BiGG Models knowledgebase.

The model has 2714 reactions, 1926 metabolites and 1313 genes. Metabolites by compartment: cytosol 1067, periplasm 474, extracellular space 385.

Subsystems (reactions, genes):
- Extracellular exchange: 384, 0
- Transport, Inner Membrane: 323, 237
- Transport, Outer Membrane Porin: 271, 6
- Glycerophospholipid Metabolism: 246, 24
- Cofactor and Prosthetic Group Biosynthesis: 227, 179
- Alternate Carbon Metabolism: 180, 156
- Nucleotide Salvage Pathway: 140, 77
- Cell Envelope Biosynthesis: 132, 49
- Inorganic Ion Transport and Metabolism: 119, 80
- Lipopolysaccharide Biosynthesis / Recycling: 56, 43
- Membrane Lipid Metabolism: 52, 15
- Oxidative Phosphorylation: 51, 88
- Transport, Outer Membrane: 47, 25
- Arginine and Proline Metabolism: 41, 40
- Murein Recycling: 38, 29
- Unassigned: 27, 33
- Purine and Pyrimidine Biosynthesis: 26, 22
- Tyrosine, Tryptophan, and Phenylalanine Metabolism: 23, 24
- tRNA Charging: 22, 23
- Glycolysis/Gluconeogenesis: 22, 32
- Threonine and Lysine Metabolism: 19, 19
- Transport Outer Membrane Porin: 18, 4
- Valine, Leucine, and Isoleucine Metabolism: 16, 15
- Murein Biosynthesis: 15, 10
- Transport: 15, 14
- Citric Acid Cycle: 14, 21
- Cysteine Metabolism: 14, 25
- Methionine Metabolism: 14, 13
- Glycine and Serine Metabolism: 13, 13
- Pentose Phosphate Pathway: 12, 12
- Pyruvate Metabolism: 11, 38
- Alanine and Aspartate Metabolism: 10, 13
- Nitrogen Metabolism: 10, 15
- Histidine Metabolism: 10, 9
- Reactions with no subsystem: 10, 9
- Methylglyoxal Metabolism: 9, 8
- Folate Metabolism: 9, 10
- Transport; Inner Membrane: 9, 1
- Anaplerotic Reactions: 8, 10
- Intracellular demand: 7, 0
- Transport Inner Membrane: 6, 3
- Glutamate Metabolism: 5, 8
- Biomass and maintenance functions: 4, 2
- Glyoxylate Metabolism: 4, 4
- Exchange: 4, 5
- Alternate Carbon source: 3, 5
- Lysine Metabolism: 3, 3
- iron metabolism: 2, 2
- penicillin breakdown: 2, 4
- Lipopolysaccharide Biosynthesis Recycling: 2, 6
- Transport Outer Membrane: 1, 5
- Histidine metabolism: 1, 0
- Translation: 1, 1
- Glutamate metabolism: 1, 2
- purine metabolism: 1, 1
- Tryptophan metabolism: 1, 1
- Aromatic Acid Breakdown: 1, 4
- Benzoate degradation: 1, 1
- siderophore biosynthesis: 1, 1

Biomass reaction E. coli biomass objective function (iJO1366) - WT - with 53.95 GAM estimate: 0.000223 10-Formyltetrahydrofolate [cytosol] + 0.000223 2-Demethylmenaquinol 8 [cytosol] + 2.5e-05 [2Fe-2S] iron-sulfur cluster [cytosol] + 0.000248 [4Fe-4S] iron-sulfur cluster [cytosol] + 0.000223 5-Methyltetrahydrofolate [cytosol] + 0.000279 Acetyl-CoA [cytosol] + 0.000223 Adenosylcobalamin [cytosol] + 0.499149 L-Alanine [cytosol] + 0.000223 S-Adenosyl-L-methionine [cytosol] + 0.28742 L-Arginine [cytosol] + 0.234232 L-Asparagine [cytosol] + 0.234232 L-Aspartate [cytosol] + 54.12 ATP [cytosol] + 0.000116 Bis-molybdopterin guanine dinucleotide [cytosol] + 2e-06 Biotin [cytosol] + 0.004952 Calcium [cytosol] + 0.000223 Chorismate [cytosol] + 0.004952 Chloride [cytosol] + 0.002944 Cardiolipin (tetrahexadecanoyl, n-C16:0) [periplasm] + 0.00229 Cardiolipin (tetrahexadec-9-enoyl, n-C16:1) [periplasm] + 0.00118 Cardiolipin (tetraoctadec-11-enoyl, n-C18:1) [periplasm] + 0.000168 Coenzyme A [cytosol] + 2.4e-05 Co2+ [cytosol] + 0.008151 Core oligosaccharide lipid A [extracellular space] + 0.129799 CTP [cytosol] + 0.000674 Copper [cytosol] + 0.088988 L-Cysteine [cytosol] + 0.024805 DATP [cytosol] + 0.025612 DCTP [cytosol] + 0.025612 DGTP [cytosol] + 0.024805 DTTP [cytosol] + 0.000223 Enterochelin [cytosol] + 0.000223 Flavin adenine dinucleotide oxidized [cytosol] + 0.006388 Fe2+ [cytosol] + 0.007428 Iron (Fe3+) [cytosol] + 0.255712 L-Glutamine [cytosol] + 0.255712 L-Glutamate [cytosol] + 0.595297 Glycine [cytosol] + 0.154187 Glycogen [cytosol] + 0.000223 Reduced glutathione [cytosol] + 0.209121 GTP [cytosol] + 48.7529 H2O [cytosol] + 0.000223 Heme O [cytosol] + 0.092056 L-Histidine [cytosol] + 0.282306 L-Isoleucine [cytosol] + 0.18569 Potassium [cytosol] + 0.437778 L-Leucine [cytosol] + 3e-06 Lipoate (protein bound) [cytosol] + 0.333448 L-Lysine [cytosol] + 3.1e-05 Malonyl CoA [cytosol] + 0.149336 L-Methionine [cytosol] + 0.008253 Magnesium [cytosol] + 0.000223 5,10-Methylenetetrahydrofolate [cytosol] + 0.000658 Manganese [cytosol] + 7e-06 Molybdate [cytosol] + 7e-06 Molybdopterin cytosine dinucleotide [cytosol] + 7e-06 Molybdopterin guanine dinucleotide [cytosol] + 0.000223 Menaquinol 8 [cytosol] + 0.001345 Two linked disacharide tripeptide murein units (uncrosslinked, middle of chain) [periplasm] + 0.000605 Two disacharide linked murein units, tripeptide crosslinked tetrapeptide (A2pm->D-ala) (middle of chain) [periplasm] + 0.005381 Two linked disacharide tetrapeptide murein units (uncrosslinked, middle of chain) [periplasm] + 0.005448 Two disacharide linked murein units, tetrapeptide corsslinked tetrapeptide (A2pm->D-ala) (middle of chain) [periplasm] + 0.000673 Three disacharide linked murein units (tetrapeptide crosslinked tetrapeptide (A2pm->D-ala) & tetrapeptide corsslinked tetrapeptide (A2pm->D-ala)) (middle of chain) [periplasm] + 0.001787 Nicotinamide adenine dinucleotide [cytosol] + 4.5e-05 Nicotinamide adenine dinucleotide - reduced [cytosol] + 0.000112 Nicotinamide adenine dinucleotide phosphate [cytosol] + 0.000335 Nicotinamide adenine dinucleotide phosphate - reduced [cytosol] + 0.012379 Ammonium [cytosol] + 0.000307 Nickel [cytosol] + 0.012366 Phosphatidylethanolamine (dihexadecanoyl, n-C16:0) [cytosol] + 0.031798 Phosphatidylethanolamine (dihexadecanoyl, n-C16:0) [periplasm] + 0.009618 Phosphatidylethanolamine (dihexadec-9enoyl, n-C16:1) [cytosol] + 0.024732 Phosphatidylethanolamine (dihexadec-9enoyl, n-C16:1) [periplasm] + 0.004957 Phosphatidylethanolamine (dioctadec-11-enoyl, n-C18:1) [cytosol] + 0.012747 Phosphatidylethanolamine (dioctadec-11-enoyl, n-C18:1) [periplasm] + 0.005707 Phosphatidylglycerol (dihexadecanoyl, n-C16:0) [cytosol] + 0.004892 Phosphatidylglycerol (dihexadecanoyl, n-C16:0) [periplasm] + 0.004439 Phosphatidylglycerol (dihexadec-9-enoyl, n-C16:1) [cytosol] + 0.003805 Phosphatidylglycerol (dihexadec-9-enoyl, n-C16:1) [periplasm] + 0.002288 Phosphatidylglycerol (dioctadec-11-enoyl, n-C18:1) [cytosol] + 0.001961 Phosphatidylglycerol (dioctadec-11-enoyl, n-C18:1) [periplasm] + 0.180021 L-Phenylalanine [cytosol] + 0.000223 Protoheme [cytosol] + 0.214798 L-Proline [cytosol] + 0.03327 Putrescine [cytosol] + 0.000223 Pyridoxal 5'-phosphate [cytosol] + 0.000223 Ubiquinol-8 [cytosol] + 0.000223 Riboflavin [cytosol] + 0.209684 L-Serine [cytosol] + 0.000223 Siroheme [cytosol] + 0.004126 Sulfate [cytosol] + 0.006744 Spermidine [cytosol] + 9.8e-05 Succinyl-CoA [cytosol] + 0.000223 5,6,7,8-Tetrahydrofolate [cytosol] + 0.000223 Thiamine diphosphate [cytosol] + 0.246506 L-Threonine [cytosol] + 0.055234 L-Tryptophan [cytosol] + 0.133993 L-Tyrosine [cytosol] + 5.5e-05 Undecaprenyl diphosphate [cytosol] + 0.140101 UTP [cytosol] + 0.411184 L-Valine [cytosol] + 0.000324 Zinc [cytosol] => 53.95 ADP [cytosol] + 53.95 H+ [cytosol] + 53.9459 Phosphate [cytosol] + 0.749831 Diphosphate [cytosol]

Biomass reaction E. coli biomass objective function (iJO1366) - core - with 53.95 GAM estimate: 0.000223 10-Formyltetrahydrofolate [cytosol] + 2.6e-05 [2Fe-2S] iron-sulfur cluster [cytosol] + 0.000223 2-Octaprenyl-6-hydroxyphenol [cytosol] + 0.00026 [4Fe-4S] iron-sulfur cluster [cytosol] + 0.513689 L-Alanine [cytosol] + 0.000223 S-Adenosyl-L-methionine [cytosol] + 0.295792 L-Arginine [cytosol] + 0.241055 L-Asparagine [cytosol] + 0.241055 L-Aspartate [cytosol] + 54.1248 ATP [cytosol] + 0.000122 Bis-molybdopterin guanine dinucleotide [cytosol] + 2e-06 Biotin [cytosol] + 0.005205 Calcium [cytosol] + 0.005205 Chloride [cytosol] + 0.000576 Coenzyme A [cytosol] + 2.5e-05 Co2+ [cytosol] + 0.133508 CTP [cytosol] + 0.000709 Copper [cytosol] + 0.09158 L-Cysteine [cytosol] + 0.026166 DATP [cytosol] + 0.027017 DCTP [cytosol] + 0.027017 DGTP [cytosol] + 0.026166 DTTP [cytosol] + 0.000223 Flavin adenine dinucleotide oxidized [cytosol] + 0.006715 Fe2+ [cytosol] + 0.007808 Iron (Fe3+) [cytosol] + 0.26316 L-Glutamine [cytosol] + 0.26316 L-Glutamate [cytosol] + 0.612638 Glycine [cytosol] + 0.215096 GTP [cytosol] + 48.6015 H2O [cytosol] + 0.094738 L-Histidine [cytosol] + 0.290529 L-Isoleucine [cytosol] + 0.195193 Potassium [cytosol] + 0.019456 KDO(2)-lipid IV(A) [extracellular space] + 0.450531 L-Leucine [cytosol] + 0.343161 L-Lysine [cytosol] + 0.153686 L-Methionine [cytosol] + 0.008675 Magnesium [cytosol] + 0.000223 5,10-Methylenetetrahydrofolate [cytosol] + 0.000691 Manganese [cytosol] + 7e-06 Molybdate [cytosol] + 0.013894 Two disacharide linked murein units, pentapeptide crosslinked tetrapeptide (A2pm->D-ala) (middle of chain) [periplasm] + 0.001831 Nicotinamide adenine dinucleotide [cytosol] + 0.000447 Nicotinamide adenine dinucleotide phosphate [cytosol] + 0.013013 Ammonium [cytosol] + 0.000323 Nickel [cytosol] + 0.017868 Phosphatidylethanolamine (dihexadecanoyl, n-C16:0) [cytosol] + 0.045946 Phosphatidylethanolamine (dihexadecanoyl, n-C16:0) [periplasm] + 0.054154 Phosphatidylethanolamine (dihexadec-9enoyl, n-C16:1) [cytosol] + 0.02106 Phosphatidylethanolamine (dihexadec-9enoyl, n-C16:1) [periplasm] + 0.185265 L-Phenylalanine [cytosol] + 0.000223 Protoheme [cytosol] + 0.221055 L-Proline [cytosol] + 0.000223 Pyridoxal 5'-phosphate [cytosol] + 0.000223 Riboflavin [cytosol] + 0.215792 L-Serine [cytosol] + 0.000223 Siroheme [cytosol] + 0.004338 Sulfate [cytosol] + 0.000223 5,6,7,8-Tetrahydrofolate [cytosol] + 0.000223 Thiamine diphosphate [cytosol] + 0.253687 L-Threonine [cytosol] + 0.056843 L-Tryptophan [cytosol] + 0.137896 L-Tyrosine [cytosol] + 5.5e-05 Undecaprenyl diphosphate [cytosol] + 0.144104 UTP [cytosol] + 0.423162 L-Valine [cytosol] + 0.000341 Zinc [cytosol] => 53.95 ADP [cytosol] + 53.95 H+ [cytosol] + 53.9457 Phosphate [cytosol] + 0.773903 Diphosphate [cytosol]